hypothetical protein (PA4371)

Organism: Pseudomonas aeruginosa PAO1
Location: Unknown
Specific function: electron carrier activity, heme binding